Relations of Homo sapiens NEK1 in HumanCyc, through Pathway Commons
These relations were computed from reaction records, so a cited paper may support only one of the underlying steps.

NEK1 catalyses a step that follows the step catalysed by OGA [PMID 11788610].